Target family: Metabotropic glutamate receptors
Class: G protein-coupled receptor

Members:
1. mGlu1 receptor: GRM1 (glutamate metabotropic receptor 1)
2. mGlu2 receptor: GRM2 (glutamate metabotropic receptor 2)
3. mGlu3 receptor: GRM3 (glutamate metabotropic receptor 3)
4. mGlu4 receptor: GRM4 (glutamate metabotropic receptor 4)
5. mGlu5 receptor: GRM5 (glutamate metabotropic receptor 5)
6. mGlu6 receptor: GRM6 (glutamate metabotropic receptor 6)
7. mGlu7 receptor: GRM7 (glutamate metabotropic receptor 7)
8. mGlu8 receptor: GRM8 (glutamate metabotropic receptor 8)